One subsystem of iLF82_1304, a genome-scale metabolic model of Escherichia coli LF82: 15 reactions and 10 genes.

- 2 Undecaprenyl-diphospho-N-acetylmuramoyl-(N-acetylglucosamine)-L-ala-D-glu-meso-2,6-diaminopimeloyl-D-ala-D-ala [cytosol] => 2 H+ [cytosol] + Two linked disacharide pentapeptide murein units (uncrosslinked, middle of chain) [periplasm] + 2 Undecaprenyl diphosphate [cytosol]. Murein polymerizing transglycosylase, encoded by (mrcA [LF82_1390] and ycen [LF82_2714]) or (mrcB [LF82_1391] and ycen [LF82_2714]) or (ycen [LF82_2714] and pbpC [LF82_1599]). MetaNetX MNXR143249.
- Two linked disacharide pentapeptide murein units (uncrosslinked, middle of chain) => D-Alanine + Two disacharide linked murein units, pentapeptide crosslinked tetrapeptide (A2pm->D-ala) (middle of chain) in the periplasm. Murein crosslinking transpeptidase 1A:(A2pm->D-ala) (periplasm), encoded by ftsI [LF82_0760] or mrdA [LF82_1392] or mrcB [LF82_1391] or mrcA [LF82_1390]. MetaNetX MNXR101426.
- H2O + Two disacharide linked murein units, pentapeptide crosslinked tetrapeptide (A2pm->D-ala) (middle of chain) => D-Alanine + Two disacharide linked murein units, tetrapeptide corsslinked tetrapeptide (A2pm->D-ala) (middle of chain) in the periplasm. Murein D,D-carboxypeptidase (murein5px4p) (periplasm) (EC 3.4.16.4), encoded by dacA [LF82_0429] or dacB [LF82_0430] or dacC [LF82_0431] or dacD [LF82_0432]. MetaNetX MNXR143206.
- H2O + Two disacharide linked murein units, pentapeptide crosslinked tetrapeptide (A2pm->D-ala) (middle of chain) => D-Alanyl-D-alanine + Two disacharide linked murein units, tripeptide crosslinked tetrapeptide (A2pm->D-ala) (middle of chain) in the periplasm. Murein L,D-carboxypeptidase (murein5px4p) (periplasm) (EC 3.4.17.13), no gene assigned. MetaNetX MNXR143237.
- Two linked disacharide pentapeptide murein units (uncrosslinked, middle of chain) => D-Alanyl-D-alanine + Two disacharide linked murein units, pentapeptide corsslinked tripeptide (A2pm->A2pm) (middle of chain) in the periplasm. Murein crosslinking transpeptidase 1B:(A2pm->A2pm) (periplasm), encoded by mrcB [LF82_1391] or mrcA [LF82_1390]. MetaNetX MNXR143204.
- H2O + Two disacharide linked murein units, pentapeptide corsslinked tripeptide (A2pm->A2pm) (middle of chain) => D-Alanyl-D-alanine + Two disacharide linked murein units, tripeptide crosslinked tripeptide (A2pm->A2pm) (middle of chain) in the periplasm. Murein L,D-carboxypeptidase (murein5px3p) (periplasm) (EC 3.4.17.13), no gene assigned. MetaNetX MNXR143241.
- H2O + Two linked disacharide pentapeptide murein units (uncrosslinked, middle of chain) => D-Alanine + Two linked disacharide pentapeptide and tetrapeptide murein units (uncrosslinked, middle of chain) in the periplasm. Murein D,D-carboxypeptidase (murein5p5p) (periplasm) (EC 3.4.16.4), encoded by dacA [LF82_0429] or dacB [LF82_0430] or dacC [LF82_0431] or dacD [LF82_0432]. MetaNetX MNXR101431.
- H2O + Two linked disacharide pentapeptide and tetrapeptide murein units (uncrosslinked, middle of chain) => D-Alanine + Two linked disacharide tetrapeptide murein units (uncrosslinked, middle of chain) in the periplasm. Murein D,D-carboxypeptidase (murein5p4p) (periplasm) (EC 3.4.16.4), encoded by dacA [LF82_0429] or dacB [LF82_0430] or dacC [LF82_0431] or dacD [LF82_0432]. MetaNetX MNXR143208.
- H2O + Two linked disacharide tetrapeptide murein units (uncrosslinked, middle of chain) => D-Alanine + Two linked disacharide tetrapeptide and tripeptide murein units (uncrosslinked, middle of chain) in the periplasm. Murein L,D-carboxypeptidase (murein4p4p) (periplasm) (EC 3.4.17.13), no gene assigned. MetaNetX MNXR143238.
- H2O + Two linked disacharide tetrapeptide and tripeptide murein units (uncrosslinked, middle of chain) => D-Alanine + Two linked disacharide tripeptide murein units (uncrosslinked, middle of chain) in the periplasm. Murein L,D-carboxypeptidase (murein4p3p) (periplasm) (EC 3.4.17.13), no gene assigned. MetaNetX MNXR143240.
- H2O + Two linked disacharide pentapeptide murein units (uncrosslinked, middle of chain) => D-Alanyl-D-alanine + Two linked disacharide pentapeptide and tripeptide murein units (uncrosslinked, middle of chain) in the periplasm. Murein L,D-carboxypeptidase (murein5p5p) (periplasm) (EC 3.4.17.13), no gene assigned. MetaNetX MNXR143239.
- H2O + Two linked disacharide pentapeptide and tripeptide murein units (uncrosslinked, middle of chain) => D-Alanine + Two linked disacharide tetrapeptide and tripeptide murein units (uncrosslinked, middle of chain) in the periplasm. Murein D,D-carboxypeptidase (murein5p3p) (periplasm) (EC 3.4.16.4), encoded by dacA [LF82_0429] or dacB [LF82_0430] or dacC [LF82_0431] or dacD [LF82_0432]. MetaNetX MNXR143209.
- Two linked disacharide pentapeptide murein units (uncrosslinked, middle of chain) [periplasm] + Undecaprenyl-diphospho-N-acetylmuramoyl-(N-acetylglucosamine)-L-ala-D-glu-meso-2,6-diaminopimeloyl-D-ala-D-ala [cytosol] => H+ [cytosol] + Three linked disacharide pentapeptide murein units (uncrosslinked, middle of chain) [periplasm] + Undecaprenyl diphosphate [cytosol]. Murein polymerizing transglycosylase 2 (three linked units), encoded by (mrcA [LF82_1390] and ycen [LF82_2714]) or (mrcB [LF82_1391] and ycen [LF82_2714]) or (ycen [LF82_2714] and pbpC [LF82_1599]). MetaNetX MNXR143250.
- Three linked disacharide pentapeptide murein units (uncrosslinked, middle of chain) => 2 D-Alanine + Three disacharide linked murein units (pentapeptide crosslinked tetrapeptide (A2pm->D-ala) tetrapeptide corsslinked tetrapeptide (A2pm->D-ala)) (middle of chain) in the periplasm. Murein crosslinking transpeptidase 1A:(A2pm->D-ala) (periplasm), encoded by ftsI [LF82_0760] or mrdA [LF82_1392] or mrcA [LF82_1390] or mrcB [LF82_1391]. MetaNetX MNXR143205.
- H2O + Three disacharide linked murein units (pentapeptide crosslinked tetrapeptide (A2pm->D-ala) tetrapeptide corsslinked tetrapeptide (A2pm->D-ala)) (middle of chain) => D-Alanine + Three disacharide linked murein units (tetrapeptide crosslinked tetrapeptide (A2pm->D-ala) & tetrapeptide corsslinked tetrapeptide (A2pm->D-ala)) (middle of chain) in the periplasm. Murein D,D-carboxypeptidase (murein5px4px4p) (periplasm) (EC 3.4.16.4), encoded by dacA [LF82_0429] or dacB [LF82_0430] or dacC [LF82_0431] or dacD [LF82_0432]. MetaNetX MNXR143207.

Genes: ftsI, mrdA, mrcB, mrcA, dacA, dacB, dacC, dacD, ycen, pbpC

Subsystem: Murein Biosynthesis